Relations between molecules in a Homo sapiens pathway from PathBank.
These relations were computed from reaction records, so a cited paper may support only one of the underlying steps.

Each of ABCC8, ABCC9, KCNA5, KCND3, KCNE1, KCNE2, KCNH2, KCNIP2, KCNJ11, KCNJ2, KCNJ3, KCNJ4, KCNJ5, KCNJ8, KCNK1, KCNQ1 catalyses a step that precedes the step catalysed by ATP1A1, ATP1A2, ATP1A3, ATP1A4, ATP1B1, ATP1B2, ATP1B3, FXYD2 [PMID 2430951, 2477373, 2559024, 2838329, 8798450, 8918259 and 64 more]; HCN4.
Each of ALG10B, SNTA1, SNTB1, SNTB2 catalyses a step that precedes the step catalysed by ATP1A1, ATP1A2, ATP1A3, ATP1A4, ATP1B1, ATP1B2, ATP1B3, FXYD2, HCN4.
Each of ATP1A1, ATP1A2, ATP1A3, ATP1A4, ATP1B1, ATP1B2, ATP1B3, FXYD2 catalyses a step that precedes the step catalysed by ABCC8, ABCC9, KCNA5, KCND3, KCNE1, KCNE2, KCNH2, KCNIP2, KCNJ11, KCNJ2, KCNJ3, KCNJ4, KCNJ5, KCNJ8, KCNK1, KCNQ1 [PMID 2430951, 2477373, 2559024, 2838329, 8798450, 8918259 and 64 more]; ALG10B, SNTA1, SNTB1, SNTB2; DLG1, SCN5A, SCNN1A, SCNN1B, SCNN1D, SCNN1G [PMID 1309946, 1325650, 2430951, 2477373, 2559024, 2838329 and 51 more]; SLC8A1 [PMID 1374913, 2430951, 2477373, 2559024, 2838329, 8021246 and 12 more].
Each of CACNA1C, CACNA2D2, CACNB1, TRPV5 catalyses a step that precedes the step catalysed by RYR2; SLC8A1 [PMID 1309948, 1374913, 2457808, 2844759, 5961668, 6218823 and 54 more].
Each of CACNA1G, CACNA1H catalyses a step that precedes the step catalysed by RYR2, SLC8A1.
Each of DLG1, SCN5A, SCNN1A, SCNN1B, SCNN1D, SCNN1G catalyses a step that precedes the step catalysed by ATP1A1, ATP1A2, ATP1A3, ATP1A4, ATP1B1, ATP1B2, ATP1B3, FXYD2 [PMID 1309946, 1325650, 2430951, 2477373, 2559024, 2838329 and 51 more]; HCN4.
HCN4 catalyses a step that precedes the step catalysed by ABCC8, ALG10B, DLG1, KCNA5, KCND3, KCNE1, KCNE2, KCNH2, KCNIP2, KCNJ2, KCNJ3, KCNJ4, KCNJ5, KCNJ8, KCNK1, KCNQ1, SCN5A, SCNN1A, SCNN1B, SCNN1D, SCNN1G, SLC8A1, SNTA1, SNTB1, SNTB2; ABCC9, KCNJ11 [PMID 9023774, 9230439, 9452476, 9831708, 10025409, 10219239 and 55 more].
SLC8A1 catalyses a step that precedes the step catalysed by ATP1A1, ATP1A2, ATP1A3, ATP1A4, ATP1B1, ATP1B2, ATP1B3, FXYD2 [PMID 1374913, 2430951, 2477373, 2559024, 2838329, 8021246 and 12 more]; CACNA1C, CACNA2D2, CACNB1, TRPV5 [PMID 1309948, 1374913, 2457808, 2844759, 5961668, 6218823 and 54 more]; CACNA1G, CACNA1H, HCN4.
Each of ABCC8, ABCC9, KCNA5, KCND3, KCNE1, KCNE2, KCNH2, KCNIP2, KCNJ11, KCNJ2, KCNJ3, KCNJ4, KCNJ5, KCNJ8, KCNK1, KCNQ1 controls transport of the chemical potassium(1+) [PMID 9023774, 9230439, 9452476, 9831708, 10025409, 10219239 and 51 more].
Each of ALG10B, DLG1 controls transport of the chemical potassium(1+).
Each of ATP1A1, ATP1A2, ATP1A3, ATP1A4, ATP1B1, ATP1B2, ATP1B3 controls transport of the chemical sodium(1+) [PMID 2430951, 2477373, 2559024, 2838329, 8798450, 8918259 and 7 more]; potassium(1+) [PMID 2430951, 2477373, 2559024, 2838329, 8798450, 8833915 and 10 more].
Each of CACNA1C, CACNA2D2 controls transport of the chemical calcium(2+) [PMID 1309948, 2457808, 2844759, 5961668, 6218823, 7641683 and 63 more].
Each of CACNA1G, CACNA1H controls transport of the chemical calcium(2+).
Each of CACNB1, TRPV5 controls transport of the chemical calcium(2+) [PMID 1309948, 2457808, 2844759, 5961668, 6218823, 8107964 and 49 more].
FXYD2 controls transport of the chemical potassium(1+), sodium(1+) [PMID 2430951, 2477373, 2559024, 2838329, 8798450, 8918259 and 7 more].
HCN4 controls transport of the chemical sodium(1+); potassium(1+) [PMID 9023774, 9230439, 9452476, 9831708, 10025409, 10219239 and 51 more].
RYR2 controls transport of the chemical calcium(2+) [PMID 2298749, 2321095, 2536303, 7588753, 8809036, 9395096 and 10 more].
Each of SCN5A, SCNN1A, SCNN1B, SCNN1D, SCNN1G controls transport of the chemical sodium(1+) [PMID 1309946, 1325650, 7720699, 8626462, 8987816, 9037075 and 38 more].
SLC8A1 controls transport of the chemical calcium(2+), sodium(1+) [PMID 1374913, 8021246, 12406570, 20298697, 26421717].
Each of SNTA1, SNTB1, SNTB2 controls transport of the chemical sodium(1+).
Found in complexes with one another: ATP1A1, ATP1A2, ATP1A3, ATP1A4, ATP1B1, ATP1B2, ATP1B3, FXYD2 [PMID 14681455, 18075585, 19542013, 21228272, 25772291, 35803952 and 1 more].
Found in complexes with one another: ABCC8, ABCC9, KCNJ11, KCNJ8 [PMID 9182806, 9382894, 9488482, 9831708, 10194514, 14681455 and 6 more].
Found in complexes with one another: SCN5A, SNTA1, SNTB1, SNTB2 [PMID 14681455, 19899002, 29068540].
Found in complexes with one another: ALG10B, KCNE2, KCNH2 [PMID 10219239, 14681455].
Found in complexes with one another: CACNA1C, CACNA2D2, CACNB1.
Found in complexes with one another: CACNA1G, CACNA1H.
Found in complexes with one another: DLG1, KCNA5.
Found in complexes with one another: KCND3, KCNIP2.
Found in complexes with one another: KCNE1, KCNQ1 [PMID 12623297, 14681455, 20974964, 25037568].
Found in complexes with one another: KCNJ2, KCNJ4.
Found in complexes with one another: KCNJ3, KCNJ5 [PMID 9478984, 9765280, 14681455].
Found in complexes with one another: TPM1, TPM2.

Genes (45): ABCC8, ABCC9, ALG10B, ATP1A1, ATP1A2, ATP1A3, ATP1A4, ATP1B1, ATP1B2, ATP1B3, CACNA1C, CACNA1G, CACNA1H, CACNA2D2, CACNB1, DLG1, FXYD2, HCN4, KCNA5, KCND3, KCNE1, KCNE2, KCNH2, KCNIP2, KCNJ11, KCNJ2, KCNJ3, KCNJ4, KCNJ5, KCNJ8, KCNK1, KCNQ1, RYR2, SCN5A, SCNN1A, SCNN1B, SCNN1D, SCNN1G, SLC8A1, SNTA1, SNTB1, SNTB2, TPM1, TPM2, TRPV5
Small molecules (3): calcium(2+); potassium(1+); sodium(1+)

Pathway: Epinephrine Action Pathway